Reaction: NAD+ + Coenzyme A + 2-Oxobutyrate <-> NADH + H+ + CO2 + Propanoyl-CoA (SABIO-RK)
Rhea Reaction: 33223 33225 33224 33226
MetaCyc Reaction: RXN-7790

Bos taurus: dihydrolipoyllysine-residue (2-methylpropanoyl)transferase (EC 1.2.4.4 2.3.1.168), BCKDHA (P11178), BCKDHB (P21839), DBT (P11181), BCKDHA (P11178). Source: Purification and characterization of branched chain alpha-keto acid dehydrogenase complex of bovine kidney (PMID 283398).
  - Coenzyme A + NAD+ + 2-Oxobutyrate => Propanoyl-CoA + CO2 + NADH + H+; tissue kidney; cofactor Thiamine diphosphate; pH 7.4, 30 °C; concentration(NAD+) 0.0025 M, concentration(Coenzyme A) 0.00013 M, concentration(2-Oxobutyrate) 0 to 0.002 M, concentration(Thiamine diphosphate) 0.0002 M, Km(2-Oxobutyrate) 5.6e-05 M
Sus scrofa: dihydrolipoyl dehydrogenase (EC 1.2.4.1 2.3.1.12 1.8.1.4), PDHA1 (P29804), DLD (P09623). Source: Mammalian alpha-keto acid dehydrogenase complexes. IV. Substrate specificities and kinetic properties of the pig heart pyruvate and 2-oxyoglutarate dehydrogenase complexes (PMID 5812959).
  - NAD+ + 2-Oxobutyrate + Coenzyme A => CO2 + NADH + H+ + Propanoyl-CoA; tissue heart muscle; inhibited by alpha-Ketovaline; cofactor Thiamine diphosphate, Ca2+; rate law Competitive inhibition; 25 °C; concentration(NAD+) 0.0003 M, concentration(Coenzyme A) 4e-05 M, concentration(Ca2+) 0.0005 M, Ki(alpha-Ketovaline) 0.0048 M
  - Coenzyme A + 2-Oxobutyrate + NAD+ => Propanoyl-CoA + CO2 + H+ + NADH; tissue heart muscle; inhibited by 3-Methyl-2-oxopentanoate; cofactor Thiamine diphosphate, Ca2+; rate law Competitive inhibition; 25 °C; Ki(3-Methyl-2-oxopentanoate) 0.035 M, concentration(Coenzyme A) 4e-05 M, concentration(Ca2+) 0.0005 M, concentration(NAD+) 0.0003 M
  - Coenzyme A + NAD+ + 2-Oxobutyrate => NADH + Propanoyl-CoA + H+ + CO2; tissue heart muscle; cofactor Ca2+, Thiamine diphosphate; 25 °C; Km(2-Oxobutyrate) 6e-05 M, concentration(NAD+) 0.0003 M, concentration(Ca2+) 0.0005 M, concentration(Coenzyme A) 4e-05 M